Organism: Rhizobium leguminosarum bv. trifolii (strain WSM2304)

Sub-pathway: protein N(6)-(lipoyl)lysine from octanoyl-[acyl-carrier-protein]
Step 2 of 2: Lipoyl synthase, gene lipA (Rleg2_1611), UniProt B5ZNB1, EC 2.8.1.8
  [[Fe-S] cluster scaffold protein carrying a second [4Fe-4S](2+) cluster] + N(6)-octanoyl-L-lysyl-[protein] + 2 oxidized [2Fe-2S]-[ferredoxin] + 2 S-adenosyl-L-methionine + 4 H(+) = [[Fe-S] cluster scaffold protein] + N(6)-[(R)-dihydrolipoyl]-L-lysyl-[protein] + 4 Fe(3+) + 2 hydrogen sulfide + 2 5'-deoxyadenosine + 2 L-methionine + 2 reduced [2Fe-2S]-[ferredoxin] [RHEA:16585]
  Cofactors: [4Fe-4S] cluster
  Location: Cytoplasm
  Evidence for the pathway: by sequence model

Pathway: protein lipoylation via endogenous pathway (protein modification) in Rhizobium leguminosarum bv. trifolii (strain WSM2304).
